Ligand: guanabenz
Type: synthetic organic, approved drug

Targets:
α2A-adrenoceptor [ADRA2A] (agonist; pKi 7.0-7.7; human; PMID 9605427, 36101495)
α2A-adrenoceptor [ADRA2A] (agonist; pIC50 7.4-8.4; human; PMID 36101495)
α2A-adrenoceptor [ADRA2A] (agonist; pIC50 7.4; human; PMID 36101495)
α2B-adrenoceptor [ADRA2B] (agonist; pIC50 9.0; human; PMID 36101495)
α2B-adrenoceptor [ADRA2B] (agonist; pKi 6.0; human; PMID 36101495)
α2C-adrenoceptor [ADRA2C] (agonist; pIC50 6.0-7.9; human; PMID 36101495, 25080296)
α2C-adrenoceptor [ADRA2C] (agonist; pKd 6.4; human; PMID 36101495)